Ido1: innate immunity interactions
Curated in InnateDB. Organism: Mus musculus.

Bin1 interacts with Ido1 (transcriptional regulation; Ido1 dna). post transcriptional interference, cervical carcinoma cell, PMID 15711557
Ido1 interacts with Irf8 (physical association; Ido1 dna). chromatin immunoprecipitation assay, dendritic cell, PMID 21804557
Rela interacts with Ido1 (physical association; Ido1 dna). chromatin immunoprecipitation assay, dendritic cell, PMID 21804557